Canonical Notch signaling pathway
Targeting Wnt Signaling via Notch in Intestinal Carcinogenesis. Elke Kaemmerer, et al. Cancers (Basel). 2019 Apr;11(4):555. PMC6520938, F2

Canonical Notch signaling pathway. After (S1) cleavage by furin or furin-like convertases the heterodimeric Notch receptor translocates to the cell membrane. Right: Following ligand binding, proteolytic cleavage mediated by ADAM/TACE results in the release of NEC (S2) and additional cleavage at the transmembrane region by the γ-secretase complex creates the NICD (S3), which is able to translocate into the nucleus with subsequent activation of gene transcription. Left: Alternatively, after ubiquitination by E3-ligases, internalization of Notch to endosomes is possible. From endosomes, Notch can be recycled to the plasma membrane, pooled by cis-inhibition by DSL or degraded in the lysosome. ADAM/TACE: metalloproteinase containing protein; CSL: C-promoter binding factor-1 (CBF1 in humans, also known as CSL); DSL: Delta/Serrate Ligand; E3: E3-ligases; MAML: mastermind-like; NEC: Notch extracellular; NICD: Notch intracellular domain; SKIP: Ski-interacting protein.

Possible Homo sapiens genes, matched automatically to the figure's text: FURIN, CCND1, CDKN1A
Possible Mus musculus genes, matched automatically to the figure's text: Furin, Csl, Ccnd1, Myc, Cdkn1a
